A lipid-related gene of Macaca mulatta (LIPID MAPS Proteome Database).

Similarity: Contains START domain.
GO function: lipid binding (IEA)
Domains: START-like domain; START_lipid-bd_dom

This is STARD4, StAR-related lipid transfer (START) domain containing 4 (Macaca mulatta).